NLRP2 (NLR family, pyrin domain containing 2)
Signalling relations curated in SPIKE. Organism: Homo sapiens.

Interacts with: MRE11 [PMID 12419185]; CCNE1 [PMID 12607005]; MDC1 [PMID 12607005]; RNF8 [PMID 18001825]; PICALM (Y2H) [PMID 9531549]; H2AX [PMID 12419185, 15733840]; WRN (IP) [PMID 15733840]